NMUR2: pathway-derived functional interactions
Reactome functional interaction network. Organism: Homo sapiens.

- NMUR2 is acted on by [catalysis, shared input] CYSLTR1, CYSLTR2.
- NMUR2 is functionally linked, without direction, to [same complex, shared input] GNA11, GNA14, GNA15, GNAI1, GNAI2, GNAI3, GNAQ, GNAT3, GNB1, GNG2, NMS, NMU.
- NMUR2 is inhibited by (-) [inhibition] GPSM1, GPSM3.